threonine synthase (EC 4.2.3.1): catalytic mechanism

Threonine synthase (TS) from Saccharomyces cerevisiae catalyses the conversion of O-phospho-L-homoserine (OPHS) into threonine and phosphate. This is the final step in threonine biosynthesis. The enzyme requires a pyridoxal 5'-phosphate (PLP) cofactor which binds at the interface of all three of the protein's domains.
Reference protein: Threonine synthase, THR4 (P16120) of Saccharomyces cerevisiae (strain ATCC 204508 / S288c) (Baker's yeast)
Reaction: water (CHEBI:15377) + O-phosphonato-L-homoserine(2-) (CHEBI:57590) => L-threonine zwitterion (CHEBI:57926) + hydrogenphosphate (CHEBI:43474)

Catalytic residues:
- Lys124 (Lys124 in PDB 1kl7 chain A, CATH 3.40.50.1100): covalently attached, electron pair acceptor, electron pair donor, increase nucleophilicity, nucleofuge, nucleophile, proton acceptor, proton donor, proton relay

Mechanism proposal 1 (rating 3 of 3): The catalytic cycle starts with a transaldimination reaction. Lys124 which is initially bound to the PLP cofactor is replaced by OPHS forming the external aldimine. Lys124 catalyses the abstraction of the C-alpha proton of the substrate and its transfer to the PLP C4' position. Next, Lys124 stereospecifically abstracts the beta-pro-S hydrogen leading to the non-hydrolytic elimination of the gamma-phosphate. The gamma-methylene group left after the elimination is reprotonated producing the PLP-derivative of E-aminocrotonate. Next, water is added at C-beta. Finally, reverse transaldimination yields L-threonine.
Step 1. The amino group of the serine performs a nucleophilic attack on the imine carbon of the lys-bound PLP forming a tetrahedral intermediate.
Step 2. Lys124 is cleaved from PLP leaving the substrate bound.
Step 3. Lys124 abstracts a proton from the alpha carbon of the substrate causing tautomerization of the imine.
Step 4. Lys124 abstracts a proton from the beta carbon causing a second tautomerization from imine to enamine.
Step 5. Phosphate is eliminated from the homoserine and another imine is formed.
Step 6. Lys124 acts as a proton relay causing another tautomerization reaction to occur.
Step 7. Water performs a nucleophilic attack on the C=C bond of the substrate, forming a carboanion. The water is activated by Lys124.
Step 8. The carboanion abstracts a proton from Lys124.
Step 9. The amino group of Lys124 performs a nucleophilic attack on the imine carbon of the thr-bound PLP forming a tetrahedral intermediate.
Step 10. Threonine is cleaved from PLP leaving Lys124 bound.
Chemical components: bimolecular nucleophilic addition, native state of cofactor regenerated, intermediate terminated, overall product formed, native state of enzyme regenerated, proton relay, assisted tautomerisation (not keto-enol), intermediate collapse, cofactor used, overall reactant used, schiff base formed, intermediate formation, proton transfer, intramolecular elimination
References: Structure and Function of Threonine Synthase from Yeast (PMID:11756443); Molecular Mechanism of the Reaction Specificity in Threonine Synthase: Importance of the Substrate Conformations. (PMID:28489381)
